Increase, Hypertrophy and proliferation (follicular cell) leads to Increase, Hyperplasia (follicular cells)
Key event relationship 742, AOP-Wiki
Upstream event: Increase, Hypertrophy and proliferation (follicular cell)
Downstream event: Increase, Hyperplasia (follicular cells)

Taxa (evidence): rat, mouse

Part of:
- Inhibition of iodide pump activity leading to follicular cell adenomas and carcinomas (in rat and mouse) (AOP 110)
- Inhibition of thyroid peroxidase leading to follicular cell adenomas and carcinomas (in rat and mouse) (AOP 119)
- Enhanced hepatic clearance of thyroid hormones leading to thyroid follicular cell adenomas and carcinomas in the rat and mouse (AOP 162)